OptFlux repository model iOG654: Pyruvate metabolism
Organism: Natronomonas pharaonis
11 reactions.
The model file names no subsystems; reactions are grouped by the subsystem or pathway that their identifiers have in BiGG, VMH, KEGG or MetaCyc, so a group may be only a fragment of its pathway.

- Acetyl phosphate + H2O -> Acetate + Orthophosphate + H+ in the intracellular. Acetyl phosphate phosphohydrolase, no gene assigned.
- ATP + Acetate -> Pyrophosphate + Acetyl adenylate in the intracellular. Acetate:CoA ligase (AMP-forming), no gene assigned.
- Acetyl adenylate + CoA -> AMP + Acetyl-CoA + H+ in the intracellular. Acetyl adenylate:CoA ligase (AMP-forming), no gene assigned.
- Acetyl-CoA + H2O + Glyoxylate -> (S)-Malate + CoA + H+ in the intracellular. L-Malate glyoxylate-lyase (CoA-acetylating), no gene assigned.
- (S)-Malate + NADP+ -> Pyruvate + CO2 + NADPH in the intracellular. (S)-Malate:NADP+ oxidoreductase(oxaloacetate-decarboxylating), no gene assigned.
- (R)-Lactate + NAD+ <-> Pyruvate + NADH + H+ in the intracellular. (R)-Lactate:NAD+ oxidoreductase, no gene assigned.
- ATP + Pyruvate + H2O -> AMP + Phosphoenolpyruvate + Orthophosphate + 2 H+ in the intracellular. ATP:pyruvate,water phosphotransferase, no gene assigned.
- Acetyl-CoA + H2O -> CoA + Acetate + H+ in the intracellular. Acetyl-CoA hydrolase, no gene assigned.
- Methylglyoxal + NAD+ + H2O -> Pyruvate + NADH + 2 H+ in the intracellular. Pyruvaldehyde:NAD+ oxidoreductase, no gene assigned.
- Glutathione + Methylglyoxal -> (R)-S-Lactoylglutathione in the intracellular. (R)-S-Lactoylglutathione methylglyoxal-lyase (isomerizing), no gene assigned.
- (R)-S-Lactoylglutathione + H2O -> Glutathione + (R)-Lactate + H+ in the intracellular. S-(2-Hydroxyacyl)glutathione hydrolase, no gene assigned.